# trans-resveratrol di-O-methyltransferase
KEGG ortholog K16040
Symbol: ROMT
EC: 2.1.1.240

[Reactions catalysed]
2 S-Adenosyl-L-methionine + Resveratrol <=> 2 S-Adenosyl-L-homocysteine + Pterostilbene (R09872)

[Pathways]
Stilbenoid, diarylheptanoid and gingerol biosynthesis (map00945)
Biosynthesis of secondary metabolites (map01110)

[Functional classification]
Enzymes > 2. Transferases > 2.1  Transferring one-carbon groups > 2.1.1  Methyltransferases > 2.1.1.240  trans-resveratrol di-O-methyltransferase

[References]
Schmidlin L et al. A stress-inducible resveratrol O-methyltransferase involved in the biosynthesis of pterostilbene in grapevine. Plant Physiol 148:1630-9 (2008) doi:10.1104/pp.108.126003
